furaneol and mesifurane biosynthesis (MetaCyc pathway)

11 reactions in ModelSEED biochemistry, ordered through shared intermediates.

1. 4-hydroxy-5-methyl-3-2H-furanone => beta-D-Fructose 1,6-bisphosphate
  RXN-9566.c, rxn25671
2. beta-D-Fructose 1,6-bisphosphate => Phosphate + 1-deoxy-2,3-hexodiulose-6-phosphate
  unnamed reaction, rxn41693; dG'0 -10.1 +/- 0.5 kcal/mol (eQuilibrator)
3. methoxyfuraneol (keto form) <=> methoxyfuraneol (enol form)
  RXN-9575.c, rxn25675; dG'0 0.0 +/- 0.0 kcal/mol (eQuilibrator)
4. NADPH + H+ + (2E)-ethylidene-4-hydroxy-5-methyl-3(2H)-furanone => NADP + 4-hydroxy-2,5-dimethyl-3(2H)-furanone
  RXN-9563.c, rxn25668; dG'0 -14.4 +/- 1.5 kcal/mol (dGPredictor)
5. 4-hydroxy-2,5-dimethyl-3(2H)-furanone <=> furaneol (enol form)
  RXN-9571.c, rxn25673; dG'0 0.0 +/- 0.0 kcal/mol (eQuilibrator)
6. S-Adenosyl-L-methionine + furaneol (enol form) <=> S-Adenosyl-homocysteine + H+ + methoxyfuraneol (enol form)
  RXN-9574.c, rxn25674; EC 2.1.1.-
7. 2 H+ + 2,5-dimethyl-4-hydroxy-3(2H)-furanone 6'O-malonyl-beta-D-glucopyranoside => beta-D-Glucose + 4-hydroxy-2,5-dimethyl-3(2H)-furanone
  RXN-9577.c, rxn25676
8. UDP-glucose + 4-hydroxy-2,5-dimethyl-3(2H)-furanone => UDP + H+ + 2,5-dimethyl-4-hydroxy-3(2H)-furanone 6'O-malonyl-beta-D-glucopyranoside
  unnamed reaction, rxn45741; EC 2.4.1.M28
9. Malonyl-CoA + 2,5-dimethyl-4-hydroxy-3(2H)-furanone 6'O-malonyl-beta-D-glucopyranoside <=> CoA + 2,5-dimethyl-4-hydroxy-3(2H)-furanone 6'O-malonyl-beta-D-glucopyranoside
  unnamed reaction, rxn47500; dG'0 0.7 +/- 0.6 kcal/mol (eQuilibrator)
10. H2O + Phosphate + (2E)-ethylidene-4-hydroxy-5-methyl-3(2H)-furanone => 1-deoxy-2,3-hexodiulose-6-phosphate
  unnamed reaction, rxn43825
11. 4-hydroxy-2,5-dimethyl-3(2H)-furanone + NAD-P-OR-NOP <=> H+ + NADH-P-OR-NOP + (2E)-ethylidene-4-hydroxy-5-methyl-3(2H)-furanone
  unnamed reaction, rxn48328

Classes: Secondary Metabolite Biosynthesis